Pathway figure: A hypothesized schematic model of synaptic mechanisms underlying mate recognition and selective gating of the pregnancy-blocking signals in the mouse AOB
Paper: α2-Adrenergic receptor activation promotes long-term potentiation at excitatory synapses in the mouse accessory olfactory bulb. Guang-Zhe Huang, et al. Learn Mem. 2018 Apr;25(4):147-157. PMC5855524, Figure 7

Caption: A hypothesized schematic model of synaptic mechanisms underlying mate recognition and selective gating of the pregnancy-blocking signals in the mouse AOB. See Discussion for details. (α2) α2-adrenergic receptor, (AP) action potential, (EPSC) excitatory postsynaptic current, (G) G protein, (GC) granule cell, (Glu) glutamate, (MC) mitral cell, (NA) noradrenaline, (NMDAR) NMDA receptor, (VGCC) voltage-gated calcium channel. The signaling pathway that inhibits Glu release is marked by an encircled “–.”
